6-bromoindirubin-3'-oxime
Danio rerio, Comparative Toxicogenomics Database, MeSH C483321

6-bromoindirubin-3'-oxime affects the localization of protein:
- ctnnb1 (PMID 22975441)

6-bromoindirubin-3'-oxime results in increased expression of protein:
- ctnnb1 (PMID 22975441)
